GDP-mannose 3,5-epimerase
KEGG reaction R00889

Equation
GDP-mannose <=> GDP-L-galactose

Compounds
GDP-mannose (C00096, C16H25N5O16P2)
GDP-L-galactose (C02280, C16H25N5O16P2)

Substrate-product pairs
GDP-mannose / GDP-L-galactose (RC00403)

Pathways
Ascorbate and aldarate metabolism (map00053)
Amino sugar and nucleotide sugar metabolism (map00520)
Metabolic pathways (map01100)
Biosynthesis of secondary metabolites (map01110)
Biosynthesis of cofactors (map01240)
Biosynthesis of nucleotide sugars (map01250)

Modules
Ascorbate biosynthesis, plants, fructose-6P => ascorbate (M00114)

Enzymes
GDP-mannose 3,5-epimerase (EC 5.1.3.18)

Orthologs
GDP-D-mannose 3', 5'-epimerase (GME, K10046): Arabidopsis GME
